MNXR167672: reaction in the MetaNetX namespace

Reaction: (2E,18Z,21Z,24Z,27Z,30Z,33Z)-hexatriacontaheptaenoyl-CoA + H2O = (3R)-hydroxy-(18Z,21Z,24Z,27Z,30Z,33Z)-hexatriacontahexaenoyl-CoA
Mass and charge balanced.
Compounds:
- (2E,18Z,21Z,24Z,27Z,30Z,33Z)-hexatriacontaheptaenoyl-CoA (MNXM145979; chebi:76514), C57H88N7O17P3S, charge -4, SMILES CC/C=C\C/C=C\C/C=C\C/C=C\C/C=C\C/C=C\CCCCCCCCCCCCCC/C=C/C(=O)SCCNC(=O)CCNC(=O)[C@H](O)C(C)(C)COP(=O)([O-])OP(=O)([O-])OC[C@H]1O[C@@H](N2C=NC3=C2N=CN=C3N)[C@H](O)[C@@H]1OP(=O)([O-])[O-]
- H2O (WATER; mnx:WATER), H2O, charge 0, SMILES [H]O[H]
- (3R)-hydroxy-(18Z,21Z,24Z,27Z,30Z,33Z)-hexatriacontahexaenoyl-CoA (MNXM146003; chebi:76513), C57H90N7O18P3S, charge -4, SMILES CC/C=C\C/C=C\C/C=C\C/C=C\C/C=C\C/C=C\CCCCCCCCCCCCCC[C@@H](O)CC(=O)SCCNC(=O)CCNC(=O)[C@H](O)C(C)(C)COP(=O)([O-])OP(=O)([O-])OC[C@H]1O[C@@H](N2C=NC3=C2N=CN=C3N)[C@H](O)[C@@H]1OP(=O)([O-])[O-]

The same reaction in each source database:
- Rhea 39639: (3R)-hydroxy-(18Z,21Z,24Z,27Z,30Z,33Z)-hexatriacontahexaenoyl-CoA = (2E,18Z,21Z,24Z,27Z,30Z,33Z)-hexatriacontaheptaenoyl-CoA + H2O
